Reaction: 5-chloro-3-methyl-cis-dienelactone (MNXM1101193) = H(+) (MNXM1) + 2-chloro-4-methyl-cis,cis-muconate (MNXM8056)
Mass and charge balanced.

The same reaction in each source database:
- MetaCyc: 5-chloro-3-methyl-cis-dienelactone <=> 2-chloro-4-methyl-cis,cis-muconate + H+
- ModelSEED: H+ + 2-chloro-4-methyl-cis,cis-muconate = 5-chloro-3-methyl-cis-dienelactone

Names: RXN-9899.c; chloromuconate cycloisomerase
EC numbers: 5.5.1.7 (chloromuconate cycloisomerase)
Source identifiers: MetaCyc RXN-9899, ModelSEED rxn25918
MetaNetX MNXR189335
